carlactone (cpd30773) in ModelSEED biochemistry

formula C19H26O3, charge 0, mass 302.413; SMILES CC1=CC(O/C=C(C)\C=C\C2=C(C)CCCC2(C)C)OC1=O; InChIKey OTIYLZVFQIMLQH-FRGMPSNRSA-N

Synonyms: 3-methyl-5-{[(1Z,3E)-2-methyl-4-(2,6,6-trimethylcyclohex-1-en-1-yl)buta-1,3-dien-1-yl]oxy}furan-2(5H)-one

KEGG C20693; MetaCyc CPD-14649; ChEBI 67190

Formed in:
- 2 O2 + 9-cis-10'-apo-beta-carotenal => carlactone + (2E,4E,6E)-7-hydroxy-4-methylhepta-2,4,6-trienal (rxn37741, EC 1.13.11.-, 1.13.11.69)
Consumed in:
- O2 + Acceptor + carlactone <=> H+ + Donor-H2 + carlactone carboxylate (rxn37742)